7-cyano-7-deazaguanine biosynthesis in Picrophilus torridus (strain ATCC 700027 / DSM 9790 / JCM 10055 / NBRC 100828 / KAW 2/3)

Class: Purine metabolism

Member: 7-cyano-7-deazaguanine synthase, gene queC (PTO1308), UniProt Q6KZF9, EC 6.3.4.20
  7-carboxy-7-carbaguanine + NH4(+) + 2 ATP => 7-cyano-7-carbaguanine + 2 AMP + 2 diphosphate + 2 H(+) [RHEA:27982]
  7-carboxy-7-carbaguanine + ATP + H(+) => 7-carboxyadenylyl-7-carbaguanine + diphosphate [RHEA:85175]
  7-carboxyadenylyl-7-carbaguanine + NH4(+) => 7-amido-7-carbaguanine + AMP + 2 H(+) [RHEA:85179]
  7-amido-7-carbaguanine + ATP => 7-iminomethyladenylyl-7-carbaguanine + diphosphate [RHEA:85183]
  7-iminomethyladenylyl-7-carbaguanine => 7-cyano-7-carbaguanine + AMP + H(+) [RHEA:85187]
  Cofactors: Zn(2+)
  Evidence for the pathway: by sequence model
